# intraflagellar transport protein 81
KEGG ortholog K19677
Symbol: IFT81

Genes in model organisms
Homo sapiens (human): IFT81
Caenorhabditis elegans (nematode): ift-81
Rattus norvegicus (rat): Ift81
